MNXR207294: reaction in the MetaNetX namespace

Reaction: hydrogencarbonate [side 1] + glutathione [side 1] + leukotriene F4 [side 2] = hydrogencarbonate [side 2] + glutathione [side 2] + leukotriene F4 [side 1]
Mass and charge balanced. Transport between compartments.

The same reaction in each source database:
- VMH r2318: Bicarbonate [cytosol] + Reduced glutathione [cytosol] + leukotriene F4 [extracellular] => Bicarbonate [extracellular] + Reduced glutathione [extracellular] + leukotriene F4 [cytosol]
